A KEGG ortholog group

[Reactions catalysed]
* Dimethylallyl diphosphate + Isopentenyl diphosphate <=> Diphosphate + Geranyl diphosphate (R01658)
* Geranyl diphosphate + Isopentenyl diphosphate <=> Diphosphate + trans,trans-Farnesyl diphosphate (R02003)

[Pathways]
* Terpenoid backbone biosynthesis (map00900)
* Metabolic pathways (map01100)
* Biosynthesis of secondary metabolites (map01110)
* Influenza A (map05164)
* Human T-cell leukemia virus 1 infection (map05166)

[Modules]
* C10-C20 isoprenoid biosynthesis, plants (M00366)
* C10-C20 isoprenoid biosynthesis, non-plant eukaryotes (M00367)

[Diseases]
* Porokeratosis (H01933)

[Functional classification]
* KEGG Orthology (KO) > Brite Hierarchies > Protein families: metabolism > Prenyltransferases
* Enzymes > 2. Transferases > 2.5  Transferring alkyl or aryl groups, other than methyl groups > 2.5.1  Transferring alkyl or aryl groups, other than methyl groups (only sub-subclass identified to date) > 2.5.1.1  dimethylallyltranstransferase
* Enzymes > 2. Transferases > 2.5  Transferring alkyl or aryl groups, other than methyl groups > 2.5.1  Transferring alkyl or aryl groups, other than methyl groups (only sub-subclass identified to date) > 2.5.1.10  (2E,6E)-farnesyl diphosphate synthase
* Prenyltransferases > Terpene biosynthesis > Prenyl diphosphate synthase

This ortholog is farnesyl diphosphate synthase.
KEGG ortholog K00787
Symbol: FDPS
EC: 2.5.1.1, 2.5.1.10

[Genes in model organisms]
* Homo sapiens (human): FDPS
* Mus musculus (house mouse): Fdps
* Drosophila melanogaster (fruit fly): Fpps
* Caenorhabditis elegans (nematode): fdps-1
* Saccharomyces cerevisiae (budding yeast): ERG20
* Arabidopsis thaliana (thale cress): FPS2, FPS1
* Rattus norvegicus (rat): Fdps-ps3, Fdps
* Danio rerio (zebrafish): fdps
* Schizosaccharomyces pombe (fission yeast): spo9, fps1
* Oryza sativa japonica (Japanese rice): 4323892, 4324245, 4337260, 4337261, 4339489

[Cross-references]
* GO: 0004161 0004337

[References]
* Vandermoten S et al. New insights into short-chain prenyltransferases: structural features, evolutionary history and potential for selective inhibition. Cell Mol Life Sci 66:3685-95 (2009) doi:10.1007/s00018-009-0100-9
* Cunillera N et al. Arabidopsis thaliana contains two differentially expressed farnesyl-diphosphate synthase genes. J Biol Chem 271:7774-80 (1996) PMID:8631820
* Wilkin DJ et al. Isolation and sequence of the human farnesyl pyrophosphate synthetase cDNA. Coordinate regulation of the mRNAs for farnesyl pyrophosphate synthetase, 3-hydroxy-3-methylglutaryl coenzyme A reductase, and 3-hydroxy-3-methylglutaryl coenzyme A synthase by phorbol ester. J Biol Chem 265:4607-14 (1990) PMID:1968462
